Mercury
Oryctolagus cuniculus, Comparative Toxicogenomics Database, MeSH D008628

Effects on cell and tissue processes:
- Mercury inhibits the reaction [Adenosine Triphosphate results in increased proton transmembrane transport], in Kidney (PMID 2461097)
